MNXR204373: reaction in the MetaNetX namespace

Reaction: octanoyl-CoA + (S)-carnitine = CoA + O-octanoyl-(R)-carnitine
Mass and charge balanced.
Compounds:
- octanoyl-CoA (MNXM1093479; chebi:57386), C29H46N7O17P3S, charge -4, SMILES CCCCCCCC(=O)SCCNC(=O)CCNC(=O)[C@H](O)C(C)(C)COP(=O)([O-])OP(=O)([O-])OC[C@H]1O[C@@H](N2C=NC3=C2N=CN=C3N)[C@H](O)[C@@H]1OP(=O)([O-])[O-]
- (S)-carnitine (MNXM1105736; chebi:11060), C7H15NO3, charge 0, SMILES C[N+](C)(C)C[C@@H](O)CC(=O)[O-]
- CoA (MNXM727276; chebi:57287), C21H32N7O16P3S, charge -4, SMILES CC(C)(COP(=O)([O-])OP(=O)([O-])OC[C@H]1O[C@@H](N2C=NC3=C2N=CN=C3N)[C@H](O)[C@@H]1OP(=O)([O-])[O-])[C@@H](O)C(=O)NCCC(=O)NCCS
- O-octanoyl-(R)-carnitine (MNXM730472; chebi:18102), C15H29NO4, charge 0, SMILES CCCCCCCC(=O)O[C@H](CC(=O)[O-])C[N+](C)(C)C

The same reaction in each source database:
- VMH C80CPT1: L-Carnitine + Octanoyl-CoA (n-C8:0CoA) => Coenzyme A + octanoyl carnitine
- VMH r0636: Coenzyme A + octanoyl carnitine => L-Carnitine + Octanoyl-CoA (n-C8:0CoA)
- VMH r0637: Octanoyl-CoA (n-C8:0CoA) + L-Carnitine => Coenzyme A + octanoyl carnitine
